Itgam+Itgb2l
Organism: Mus musculus

Ligands in cell-cell communication lists:
1. Icam1 (Intercellular adhesion molecule 1): listed by CellChatDB v2; ICAM signalling; cell-cell contact; KEGG: mmu04514
2. Icam2 (Intercellular adhesion molecule 2): listed by CellChatDB v2; ICAM signalling; cell-cell contact; KEGG: mmu04514
3. Jam3 (Junctional adhesion molecule C): listed by CellChatDB v2; JAM signalling; cell-cell contact; KEGG: mmu04514